Minocycline
Drosophila melanogaster, Comparative Toxicogenomics Database, MeSH D008911

Effects on cell and tissue processes:
- Minocycline inhibits the reaction [Manganese results in increased lipid catabolic process] (PMID 28284907)
- Minocycline inhibits the reaction [[PARK mutant form results in increased susceptibility to ferrous sulfate] which results in increased lipid catabolic process] (PMID 28284907)
- Minocycline inhibits the reaction [[PARK mutant form results in increased susceptibility to [Paraquat co-treated with ferrous sulfate]] which results in increased lipid catabolic process] (PMID 28284907)
- Minocycline inhibits the reaction [[PARK mutant form results in increased susceptibility to Paraquat] which results in increased lipid catabolic process] (PMID 28284907)
- Minocycline inhibits the reaction [[PARK mutant form results in increased susceptibility to ferrous sulfate] which results in decreased locomotion involved in locomotory behavior], in Dopaminergic Neurons (PMID 28284907)
- Minocycline inhibits the reaction [[PARK mutant form results in increased susceptibility to [Paraquat co-treated with ferrous sulfate]] which results in decreased locomotion involved in locomotory behavior], in Dopaminergic Neurons (PMID 28284907)
- Minocycline inhibits the reaction [[PARK mutant form results in increased susceptibility to Paraquat] which results in decreased locomotion involved in locomotory behavior], in Dopaminergic Neurons (PMID 28284907)
- Minocycline inhibits the reaction [[PARK mutant form results in increased susceptibility to [ferrous sulfate co-treated with Paraquat]] which results in increased neuron death], in Dopaminergic Neurons (PMID 28284907)
- Minocycline inhibits the reaction [[PARK mutant form results in increased susceptibility to ferrous sulfate] which results in increased neuron death], in Dopaminergic Neurons (PMID 28284907)
- Minocycline inhibits the reaction [[PARK mutant form results in increased susceptibility to Paraquat] which results in increased neuron death], in Dopaminergic Neurons (PMID 28284907)
